Organism: Homo sapiens
EC: 2.4.1.41
Location: Golgi apparatus membrane; Single-pass type II membrane protein
General function: Involved in polypeptide N-acetylgalactosaminyltransfera
Specific function: May catalyze the initial reaction in O-linked oligosaccharide biosynthesis, the transfer of an N-acetyl-D-galactosamine residue to a serine or threonine residue on the protein receptor (By similarity).
Domains: Glycos_transf_2 (PF00535), Ricin_B_lectin (PF00652)

Reactions:
UDP-N-acetyl-alpha-D-galactosamine + polypeptide = Uridine 5'-diphosphate + N-acetyl-alpha-D-galactosaminyl-polypeptide (experimental data)
UDP-N-acetyl-D-galactosamine + Protein serine = UDP+Tn antigen (experimental data; R05907)

Pathways:
Mucin type O-glycan biosynthesis (map00512); protein glycosylation

Associated metabolites:
Calcium; Manganese; Uridine diphosphate-N-acetylgalactosamine; Uridine 5'-diphosphate; Lactosamine; UDP-N-acetyl-alpha-D-galactosamine

Gene Ontology:
Biological process: protein glycosylation
Cellular component: integral to membrane; Golgi membrane
Molecular function: polypeptide N-acetylgalactosaminyltransferase activity

References:
PMID 15489334

Protein: Putative polypeptide N-acetylgalactosaminyltransferase-like protein 4 (gene GALNTL4, UniProt Q6P9A2, HMDBP01002, locus 11p15.3); also called GalNAc-T-like protein 4, Polypeptide GalNAc transferase-like protein 4, Protein-UDP acetylgalactosaminyltransferase-like protein 4, UDP-GalNAc:polypeptide N-acetylgalactosaminyltransferase-like protein 4, pp-GaNTase-like protein 4